MNXR203031: reaction in the MetaNetX namespace

Reaction: a 1-O-(1Z-alkenyl)-sn-glycero-3-phosphoethanolamine (MNXM1107282) + a 1,2-diacyl-sn-glycero-3-phosphocholine (MNXM1364390) = a 1-acyl-sn-glycero-3-phosphocholine (MNXM1108002) + a 1-O-(1Z-alkenyl)-2-acyl-sn-glycero-3-phosphoethanolamine (MNXM1516)
Not balanced or not checked.

The same reaction in each source database:
- Rhea 79435: a 1-O-(1Z-alkenyl)-sn-glycero-3-phosphoethanolamine + a 1,2-diacyl-sn-glycero-3-phosphocholine = a 1-O-(1Z-alkenyl)-2-acyl-sn-glycero-3-phosphoethanolamine + a 1-acyl-sn-glycero-3-phosphocholine
